S1PR2 (sphingosine-1-phosphate receptor 2)
Signalling relations curated in SPIKE. Organism: Homo sapiens.

Member of: Rhodopsin-alpha (family)
Upstream: S1P activates (+) S1PR2 by physical interaction [Takuwa 2011, PMID 21984966]